Target: CMKLR2
Organism: Homo sapiens
Identifier: P46091
Protein name: Chemerin-like receptor 2

Regulation collected from pathway and interaction resources:
- RARRES2 (Retinoic acid receptor responder protein 2) activates CMKLR2 [CellChatDB, CellPhoneDB, CellTalkDB, Fantom5, Guide2Pharma, ICELLNET, Ramilowski2015, connectomeDB2020, iTALK, scConnect; PMID 24671882, 18165312, 23396314, 23]
- Signalling regulators without a cited paper, each activates CMKLR2: APLN, PTK2B [Wang]
- Signalling regulators without a cited paper, each acts on CMKLR2: TAFA1 [CellPhoneDB]
- AR (Androgen receptor) regulates transcription of CMKLR2 [HTRIdb; PMID 20610535]

Intercellular roles and location: cell surface, intracellular, plasma membrane, receptor, transmembrane